Organism: Homo sapiens
Source: DisGeNet, disease

Members (8):
- BRCA1, BRCA2, CDKN2A, KRAS, PALB2, PALLD, SMAD4, TP53

Category: Pancreatic carcinoma, familial